24 reactions in ModelSEED biochemistry, ordered through shared intermediates.

1. ATP + 5-Formyltetrahydrofolate => ADP + Phosphate + 5-10-Methenyltetrahydrofolate
  5-Formyltetrahydrofolate cyclo-ligase (ADP-forming), rxn01653; EC 6.3.3.2
2. H2O + 5-10-Methenyltetrahydrofolate <=> H+ + 10-Formyltetrahydrofolate
  5,10-Methenyltetrahydrofolate 5-hydrolase (decyclizing), rxn01211; EC 3.5.4.9; dG'0 -0.4 +/- 1.3 kcal/mol (openTECR)
3. H2O + 10-Formyltetrahydrofolate => Formate + H+ + Tetrahydrofolate
  10-Formyltetrahydrofolate amidohydrolase, rxn00691; EC 3.5.1.10; dG'0 -6.0 +/- 0.5 kcal/mol (eQuilibrator)
4. ATP + Formate + Tetrahydrofolate <=> ADP + Phosphate + 10-Formyltetrahydrofolate
  Formate:tetrahydrofolate ligase (ADP-forming), rxn00690; EC 6.3.4.3; dG'0 -2.3 +/- 0.0 kcal/mol (openTECR)
5. ATP + N5-Formyl-THF-Glu-N <=> ADP + Phosphate + 5-10-METHENYL-THF-GLU-N
  unnamed reaction, rxn40763; EC 6.3.3.2
6. H2O + 5-10-METHENYL-THF-GLU-N <=> H+ + FORMYL-THF-GLU-N
  unnamed reaction, rxn46254; EC 3.5.4.9
7. H2O + FORMYL-THF-GLU-N <=> Formate + H+ + THF-GLU-N
  10-formyltetrahydrofolate amidohydrolase, rxn48075; EC 3.5.1.10
8. NAD + Glycine + THF-GLU-N <=> NADH + CO2 + NH3
  unnamed reaction, rxn43154
9. 2 Oxidized-ferredoxins + 5-METHYL-THF-GLU-N <=> 2 H+ + METHYLENE-THF-GLU-N + 2 Reduced-ferredoxins
  unnamed reaction, rxn42418; EC 1.5.7.1
10. NAD + METHYLENE-THF-GLU-N <=> NADH + 5-10-METHENYL-THF-GLU-N
  unnamed reaction, rxn46986; EC 1.5.1.15
11. Homocysteine + 5-METHYL-THF-GLU-N <=> L-Methionine + THF-GLU-N
  unnamed reaction, rxn45139; EC 2.1.1.13
12. Trimethylsulfonium + THF-GLU-N <=> H+ + Methyl sulfide
  unnamed reaction, rxn45507; EC 2.1.1.19
13. NAD + 5-METHYL-THF-GLU-N <=> NADH + H+ + METHYLENE-THF-GLU-N
  unnamed reaction, rxn47086; EC 1.5.1.20
14. NADP + METHYLENE-THF-GLU-N <=> NADPH + 5-10-METHENYL-THF-GLU-N
  unnamed reaction, rxn47599; EC 1.5.1.5
15. H2O + Glycine + 5-10-Methylenetetrahydrofolate <=> L-Serine + Tetrahydrofolate
  5,10-Methylenetetrahydrofolate:glycine hydroxymethyltransferase, rxn00692; EC 2.1.2.1; dG'0 1.5 +/- 0.2 kcal/mol (openTECR)
16. NAD + Glycine + Tetrahydrofolate <=> NADH + CO2 + NH3 + 5-10-Methylenetetrahydrofolate
  glycine synthase, rxn00908; EC 1.4.4.2, 1.8.1.4, 2.1.2.10
17. NAD + 5-10-Methylenetetrahydrofolate <=> NADH + 5-10-Methenyltetrahydrofolate
  5,10-methylenetetrahydrofolate:NAD+ oxidoreductase, rxn00906; EC 1.5.1.15; dG'0 2.7 +/- 1.9 kcal/mol (openTECR)
18. NADP + 5-10-Methylenetetrahydrofolate <=> NADPH + 5-10-Methenyltetrahydrofolate
  5,10-methylenetetrahydrofolate:NADP+ oxidoreductase, rxn00907; EC 1.5.1.5; dG'0 1.2 +/- 0.0 kcal/mol (openTECR)
19. Homocysteine + 5-Methyltetrahydrofolate => L-Methionine + Tetrahydrofolate
  5-Methyltetrahydrofolate:L-homocysteine S-methyltransferase, rxn00693; EC 2.1.1.13
20. Tetrahydrofolate + Trimethylsulfonium <=> H+ + 5-Methyltetrahydrofolate + Methyl sulfide
  Trimethylsulfonium:tetrahydrofolate N-methyltransferase, rxn01875; EC 2.1.1.19
21. NAD + 5-Methyltetrahydrofolate <=> NADH + H+ + 5-10-Methylenetetrahydrofolate
  5-methyltetrahydrofolate:NAD+ oxidoreductase, rxn04954; EC 1.5.1.20
22. 5-Methyltetrahydrofolate + 2 Oxidized-ferredoxins <=> 2 H+ + 5-10-Methylenetetrahydrofolate + 2 Reduced-ferredoxins
  5-methyltetrahydrofolate:ferredoxin oxidoreductase, rxn24034; EC 1.5.7.1
23. ATP + Formate + THF-GLU-N <=> ADP + Phosphate
  unnamed reaction, rxn46861; EC 6.3.4.3
24. L-Serine + THF-GLU-N <=> H2O + Glycine
  unnamed reaction, rxn48466; EC 2.1.2.1

The MetaCyc pathway above is folate transformations I.
Classes: Folate Transformations; Folate Biosynthesis; Vitamin Biosynthesis; Cofactor, Prosthetic Group, Electron Carrier, and Vitamin Biosynthesis
Contains: formate assimilation into 5,10-methylenetetrahydrofolate; glycine biosynthesis I